Gallic Acid
Oryctolagus cuniculus, Comparative Toxicogenomics Database, MeSH D005707

Gallic Acid results in decreased expression of mRNA:
- ACAN, COL2A1, SOX9 (PMID 25130855)

Effects on cell and tissue processes:
- Gallic Acid results in decreased cell population proliferation, in Knee, Chondrocytes, Cells, Cultured (PMID 25130855)
